Endosulfan
Capra, Comparative Toxicogenomics Database, MeSH D004726

Endosulfan results in decreased activity of protein:
- CTSB (PMID 8406551)
